an N(1)-methyl-2'-deoxyadenosine in double-stranded DNA (cpd42654) in ModelSEED biochemistry

Consumed in:
- H2O + an N(1)-methyl-2'-deoxyadenosine in double-stranded DNA <=> H+ + 1-Methyladenine + a 2'-deoxyribose 5'-phosphate in double-stranded DNA (rxn53929)
- O2 + 2-Oxoglutarate + an N(1)-methyl-2'-deoxyadenosine in double-stranded DNA <=> CO2 + Succinate + Formaldehyde + H+ + a 2'-deoxyadenosine in double-stranded DNA (rxn56921)